# Octaprenyl-diphosphate synthase (ispB, PA4569); also called Octaprenyl pyrophosphate synthase, OPP synthase

Organism: Pseudomonas aeruginosa PAO1
General function: Involved in isoprenoid biosynthetic process
Specific function: Supplies octaprenyl diphosphate, the precursor for the side chain of the isoprenoid quinones ubiquinone and menaquinone

## Reactions
Farnesyl pyrophosphate + 5 Isopentenyl pyrophosphate => 5 Pyrophosphate + Octaprenyl diphosphate

## Pathways
Terpenoid backbone biosynthesis (pae00900)

## Metabolites
Farnesyl pyrophosphate; Isopentenyl pyrophosphate; Octaprenyl diphosphate; Pyrophosphate

## Gene Ontology
Process: cellular lipid metabolic process; isoprenoid biosynthetic process; isoprenoid metabolic process; lipid metabolic process; metabolic process; primary metabolic process